CDKN2AIP: innate immunity interactions
Curated in InnateDB. Organism: Homo sapiens.

- Complex of 11 interactors (physical association). anti tag coimmunoprecipitation, epithelial cell, embryonic kidney cell line, PMID 21903422